Text mining of the figure suggests these Homo sapiens genes: TIMP1, BPIFA4P, BED, MYP1, ATP8A2, IL17F

Caption: . Reaction pathway for the synthesis of jet fuel range cycloalkanes with mesityl oxide and 2-methylfuran (2-MF).
Paper: Synthesis of jet fuel range branched cycloalkanes with mesityl oxide and 2-methylfuran from lignocellulose. Shanshan Li, et al. Sci Rep. 2016;6:32379. PMC5007666, F1
Pathway figure: Synthesis of jet fuel range branched cycloalkanes with mesityl oxide and 2-methylfuran from lignocellulose
